Text mining of the figure suggests these Homo sapiens genes: PFKFB3, MTOR, G6PD

Caption: Schematic illustration of the glycolytic switch in different cell types. The hypoxic conditions of the synovial joint drives hypoxia‐inducible factor 1‐alpha (HIF‐1a)‐induced glycolysis in some of the major cell types of the synovium. HIF‐1a induces expression of some of the key molecular switches to encode proinflammatory and pro‐glycolytic mechanisms. Specifically, 6‐phosphofructo‐2‐kinase/fructose‐2,6‐biphosphatase 3 (PFKFB3) is up‐regulated in endothelial cells and synovial fibroblasts in response to hypoxia. The mammalian target of rapamycin (mTOR) pathway is also involved in synovial fibroblast activation. Pyruvate dehydrogenase (PKM2) plays a central role in the metabolic switch observed in inflammatory macrophages and activated monocytes. DC metabolism can be directed by protein kinase B (AKT) signalling pathways in early activation while mTOR‐mediated induction of inducible nitric oxide synthase (iNOS) is important during later stages of DC activation, while glucose‐6‐phosphate dehydrogenase (G6PD) and PFKFB3 are key players in the metabolic switch observed in effector T cells.
Paper: Altered metabolic pathways regulate synovial inflammation in rheumatoid arthritis. U. Fearon, et al. Clin Exp Immunol. 2019 Aug;197(2):170-180. PMC6642871, F2
Pathway figure: The glycolytic switch in different cell types
